Reaction: thioredoxin dithiol (MNXM155) + ADP (MNXM40333) = trdox (MNXM729079) + dADP (MNXM735047)
Not balanced or not checked.

The same reaction in each source database:
- ModelSEED: ADP + thioredoxin-dithiol = dADP + trdox

Names: Ribonucleoside-diphosphate reductase large chain 1; RNR1_1

Source identifiers: ModelSEED rxn13078
MetaNetX MNXR137337
